NUAK1 (NUAK family, SNF1-like kinase, 1)
Signalling relations curated in SPIKE. Organism: Homo sapiens.

- Upstream: AKT1 activates (+) NUAK1 by phosphorylation [Yang 2003, PMID 12919958]
- Interacts with: PROKR1 (IP) [PMID 17353931]; USP9X (Y2H) [PMID 16306228, 17145710]; PRKAR1A (Y2H) [PMID 17145710, 17353931]; PRPSAP1 (Y2H) [PMID 17145710, 17353931]; S100A9 (IP) [PMID 17353931]; S100A8 (IP) [PMID 17353931]; IGHA2 (Y2H) [PMID 17145710, 17353931]; KRT77 (Y2H) [PMID 17145710, 17353931]